EC 3.2.1.123: endoglycosylceramidase

Other names: endo-glucosylceramidase; endoglycoceramidase; oligoglycosylglucosylceramide glycohydrolase
Class: Hydrolases (EC 3.-.-.-) > Glycosylases (EC 3.2.-.-) > Glycosidases, i.e. enzymes hydrolyzing O- and S-glycosyl compounds (EC 3.2.1.-)
Reaction catalysed:
- an oligoglycosyl-(1->4)-beta-D-glucosyl-(1<->1)-ceramide + H2O = an oligoglycosyl-(1->4)-D-glucose + an N-acyl-sphingoid base
Rhea reactions: an oligoglycosyl-(1->4)-beta-D-glucosyl-(1<->1)-ceramide + H2O = an oligoglycosyl-(1->4)-D-glucose + an N-acyl-sphingoid base (RHEA:22288)
Comments:
- An enzyme from Rhodococcus sp. which degrades various acidic and neutral glycosphingolipids to oligosaccharides and ceramides, by cleaving a glucosyl bond.
- Does not act on monoglycosylceramides (cf. EC 3.2.1.62).

Swiss-Prot proteins (3 in 3 organisms):
- Cyanea nozakii (Jellyfish): Q9GV16
- Hydra vulgaris (Hydra) (Hydra attenuata): Q6L6S1
- Rhodococcus equi (strain 103S) (Prescottella equi): REQ_38260 (A0A3S5YBC7)
